SCO6272, Oxidoreductase (MITE MITE0000337; uniprot Q9EX55, genpept CAC22143.1)

Organism: Streptomyces coelicolor A3(2)
Cluster: coelimycin P1 (MIBiG BGC0000038)

Reaction 1: monooxygenation. Catalyse an monooxygenation reaction from compound 4 to compound 5 in the biosynthesis of coelimycin P1 (Scheme 1)
  C/C=C/C=C/C=C/[C@@H](O)/C=C\CCN => CC=CC=CC1OC1[C@@H](O)C=CCCN [intermediate]
  reaction SMARTS: [#6:1]-[#6:2]=[#6:3]-[#6:4]=[#6:5]-[#6:6]=[#6:7]-[#6@:8](-[#6:10]=[#6:11]-[#6:12]-[#6:13]-[#7:14])\[#8:9]>>[#6:1]-[#6:2]=[#6:3]-[#6:4]=[#6:5]-[#6:6]1-[#6:7](-[#6@:8](-[#6:10]=[#6:11]-[#6:12]-[#6:13]-[#7:14])\[#8:9])-[#8]-1
  evidence: Inference from genomic data and chemical structure; doi:10.1039/C2SC20410J

References: doi:10.1039/C2SC20410J